PIGU
Organism: Homo sapiens
Identifier: Q9H490
Protein name: GPI-anchor transamidase component PIGU

Regulation collected from pathway and interaction resources:
- Transcription factors without a cited paper, each regulates transcription of PIGU: E2F1 [PAZAR, RegNetwork, TRED, DoRothEA confidence A]
- Binding partners, no direction known: GPAA1 [HINT, HPRD; PMID 35165458, 35551457, 37684232, 14660601]

Intercellular roles and location: intracellular, transmembrane